MNXR151649: RXN0-2461.cp

Reaction: L-Ascorbate 6-phosphate [side 1] + pyruvate [side 1] = H(+) [side 1] + L-ascorbate [side 2] + phosphoenolpyruvate [side 1]
Mass and charge balanced. Transport between compartments.

The same reaction in each source database:
- ModelSEED rxn08158 (RXN0-2461.cp; L-ascorbate transport via PEP:Pyr PTS): L-Ascorbate [outside] + Phosphoenolpyruvate [inside] = Pyruvate [inside] + L-Ascorbate 6-phosphate [inside]
- ModelSEED rxn13758 (L-ascorbate transport via PEP:Pyr PTS; ASCBpts; RXN0-2461.cp): L-Ascorbate [outside] + Phosphoenolpyruvate [inside] = Pyruvate [inside] + L-Ascorbate 6-phosphate [inside]
